EC 2.4.1.116: cyanidin 3-O-rutinoside 5-O-glucosyltransferase

Reaction catalysed:
- cyanidin 3-O-rutinoside + UDP-alpha-D-glucose = cyanidin 3-O-rutinoside 5-O-beta-D-glucoside + UDP + H(+)
Other names: cyanidin-3-rhamnosylglucoside 5-O-glucosyltransferase; uridine diphosphoglucose-cyanidin 3-rhamnosylglucoside 5-O-glucosyltransferase
Comments:
- Isolated from the plants Silene dioica (red campion), Iris ensata (Japanese iris) and Iris hollandica (Dutch iris).
- Also acts on the 3-O-rutinosides of pelargonidin, delphinidin and malvidin, but not the corresponding glucosides or 6-acylglucosides.
- The enzyme does not catalyze the glucosylation of the 5-hydroxy group of cyanidin 3-glucoside.
Class: Transferases (EC 2.-.-.-) > Glycosyltransferases (EC 2.4.-.-) > Hexosyltransferases (EC 2.4.1.-)
Rhea reactions: cyanidin 3-O-rutinoside + UDP-alpha-D-glucose = cyanidin 3-O-rutinoside 5-O-beta-D-glucoside + UDP + H(+) (RHEA:12144); pelargonidin 3-O-rutinoside + UDP-alpha-D-glucose = pelargonidin 3-O-rutinoside 5-O-beta-D-glucoside + UDP + H(+) (RHEA:24861)
Pathways recorded on its proteins:
- Pigment biosynthesis; anthocyanin biosynthesis (1)

Swiss-Prot proteins (1 in 1 organisms):
- Iris hollandica (Dutch iris) (Iris tingitana x Iris xiphium): 5GT (Q767C8)
